Pathway figure: The NKG2D signaling pathway in CTLs
Paper: Cytosolic PLA2 is required for CTL-mediated immunopathology of celiac disease via NKG2D and IL-15. Fangming Tang, et al. J Exp Med. 2009 Mar 16;206(3):707-719. PMC2699120, F7

Caption: Model of the NKG2D signaling pathway in CTLs. The NKG2D cytolytic signaling pathway involves PLC-γ2, Vav1, and PI3-K activation (). How these upstream signaling events are interconnected in CTLs remains to be determined. NKG2D-mediated cytolysis requires activation of cPLA2 and AA release, suggesting that the level of calcium mobilization achieved upon NKG2D cross-linking is insufficient to allow membrane fusion events and exocytosis. Cytosolic PLA2 activation itself is mediated through two independent pathways, Vav-1→JNKK1/2→JNK1/2→cPLA2 and PI3-K→MEK1/2→ERK→cPLA2. It is likely that these pathways also promote granule polarization (, , ). In addition, cPLA2 activation is also required for NKG2D cytolytic co-stimulatory functions. Interestingly, IL-15, which licenses NKG2D killing in CTLs (), enhances NKG2D-mediated JNK, ERK and cPLA2 phosphorylation, and AA release. Once released, AA can potentially be reincorporated into phospholipids, mediate the biosynthesis of eicosanoids and induce granulocyte activation.
